Regulon: TyrR regulon
Species: Photorhabdus luminescens subsp. laumondii TTO1
Database: RegPrecise 3
Biological process: Aromatic amino acid metabolism
Effector: Tyrosine; Phenylalanine
Regulator family: TyrR
Regulator locus tag: plu2580
Regulog: TyrR - Enterobacteriales
Regulator type: Transcription factor
Regulation mode: activator (repressor)
Size: 5 genes in 4 operons
Method: comparative genomics reconstruction; positions are relative to the first gene's start codon

Regulated operons:
Operon tyrR
  Site: TTTTATAATCAATCTTACAA at -178 (score 3.7)
  tyrR (plu2580): Transcriptional regulator of aromatic amino acid biosynthesis
Operon aroF-tyrA
  Sites: TTGTAAACAATAATTTACAG at -140 (score 5.5); TTGGATTGTATTCTTTACGA at -98 (score 4.3)
  aroF (plu1262): 2-keto-3-deoxy-D-arabino-heptulosonate-7-phosphate synthase (EC 2.5.1.54)
  tyrA (plu1263): Chorismate mutase I (EC 5.4.99.5) / Cyclohexadienyl dehydrogenase (EC 1.3.1.12)(EC 1.3.1.43)
Operon tyrP
  Site: TTGTAATTATTTATTTACAC at -110 (score 5.7)
  tyrP (plu3066): Tyrosine-specific transport protein
Operon aroL
  Site: ATGTAAATTTCTGGTTACTA at -69 (score 4.1)
  aroL (plu1245): Shikimate kinase III (EC 2.7.1.71)
